FKBP1BP1 (Homo sapiens): relations recorded in Comparative Toxicogenomics Database

FKBP1BP1 is affected by S-(1,2-dichlorovinyl)-L-cysteine [PMID 35811015]; lipopolysaccharide [PMID 35811015].